Compound: Methostenol
KEGG compound C05111
Also called: 4alpha-Methyl-5alpha-cholesta-7-en-3beta-ol

## Properties
* Formula: C28H48O
* Exact mass: 400.3705
* Mol weight: 400.68

## Reactions
* Lathosterol + CO2 + 4 H2O + 3 NADP+ <=> Methostenol + 3 Oxygen + 3 NADPH + 3 H+ (R04328, EC 1.1.1.170, 1.1.1.270)
* 4alpha-Methylcholesta-8-en-3beta-ol <=> Methostenol (R04671, EC 5.3.3.5)

## Classification
* Lipids > ST  Sterol lipids > ST01 Sterols > ST0101 Cholesterol and derivatives

## Cross-references
* PubChem: 7537
* ChEBI: 6836
* J-GLOBAL: J12.379J
